Compound: Orphenadrine
KEGG compound C07935

Properties
* Formula: C18H23NO
* Exact mass: 269.1780
* Mol weight: 269.38

Comment
* Same as: D08305

Cross-references
* CAS: 83-98-7
* PubChem: 10137
* ChEBI: 7789
* J-GLOBAL: J4.888G
